Proposed mechanism for NFKB signaling inhibition mediated by the antitumor peptide CIGB-552
Proteomic Study to Survey the CIGB-552 Antitumor Effect. Arielis Rodríguez-Ulloa, et al. Biomed Res Int. 2015;2015:124082. PMC4630370, Figure 8

Proposed mechanism for NF-κB signaling inhibition mediated by the antitumor peptide CIGB-552. Different proteins, which regulate NF-κB pathway, were differentially modulated by CIGB-552 treatment (TAX1BP1, SKP1, PSMA2/A2, and PSMA7/A7). In addition, the CIGB-552 target profile includes proteins that regulate RelA function (ETHE1, SETD7, and MAPK signaling: MAP2K6, MAPK14). Such interactions ultimately could repress the transcription of NF-κB target genes. Altogether, by modulating the function of these proteins CIGB-552 could inhibit cell proliferation and induces apoptosis of tumor cells.

Candidate Homo sapiens genes, from OCR of the figure and alias matching: ITCH, TRAF6, MAP3K7, BTRC, SKP1, MAP2K6, ETHE1, COMMD1, SETD7
